admp (ZFIN:ZDB-GENE-011214-1)
GO-CAM causal activity model. Organism: Danio rerio.

Annotated activities:
- admp acts causally upstream of or within determination of ventral identity [mutant phenotype: PMID 11748836]
- admp acts causally upstream of or within Spemann organizer formation at the embryonic shield [mutant phenotype: PMID 11748836]
- admp acts causally upstream of or within dorsal/ventral pattern formation [mutant phenotype: PMID 11784095]